violaxanthin-capsorubin isomerase (ketone-forming)
KEGG reaction R07320

[Equation]
Violaxanthin <=> Capsorubin

[Compounds]
* Capsorubin (C08585, C40H56O4)
* Violaxanthin (C08614, C40H56O4)

[Substrate-product pairs]
* Capsorubin / Violaxanthin (RC02021)

[Pathways]
* Carotenoid biosynthesis (map00906)
* Biosynthesis of secondary metabolites (map01110)

[Enzymes]
* capsanthin/capsorubin synthase (EC 5.3.99.8)

[Orthologs]
* capsanthin/capsorubin synthase (CCS1, K14593)

[Cross-references]
* RHEA: 21755
